ITGB1+ITGA3
Organism: Homo sapiens

Ligands in cell-cell communication lists:
- FN1 (Fibronectin): listed by CellPhoneDB v5, ICELLNET v2; Adhesion by Fibronectin; adhesion-adhesion; ECM interaction: FN1; PMID 33731188
- CSPG4 (Chondroitin sulfate proteoglycan 4): listed by CellPhoneDB v5; ligand-receptor
- LAMA3 (Laminin subunit alpha-3): listed by CellPhoneDB v5; Adhesion by Laminin; ligand-receptor
- THBS1 (Thrombospondin-1): listed by CellPhoneDB v5; Adhesion by Thrombospondin; ligand-receptor